Plxnb2 (MGI:MGI:2154239)
Organism: Mus musculus
Type: Gene Ontology causal activity model

Annotated activities:
- Plxnb2 acts causally upstream of or within positive regulation of axonogenesis [genetic interaction: PMID 15330859]
- Plxnb2 has protein binding; input Sema4d [physical interaction: PMID 15330859]